Causal activity model. Organism: Homo sapiens.

1. protein-macromolecule adaptor activity, enabled by TAX1BP1 [PMID 27736772]
   input: ITCH [PMID 27736772]; MAVS [PMID 27736772]
   occurs in: mitochondrion [PMID 27736772]
   part of: negative regulation of cytoplasmic pattern recognition receptor signaling pathway [PMID 27736772]
   provides input for step 2 (ITCH ubiquitin protein ligase activity) [PMID 27736772]
2. ubiquitin protein ligase activity, enabled by ITCH [PMID 27736772]
   input: MAVS [PMID 27736772]
   occurs in: mitochondrion [PMID 27736772]
   part of: protein K48-linked ubiquitination (part of negative regulation of cytoplasmic pattern recognition receptor signaling pathway) [PMID 27736772]
   directly negatively regulates (-) step 3 (MAVS signaling adaptor activity) [PMID 27736772]
3. signaling adaptor activity, enabled by MAVS [PMID 20451243]
   input: TRAF3IP3 [PMID 31390091]
   occurs in: mitochondrion [PMID 16127453]
   part of: cytoplasmic pattern recognition receptor signaling pathway [PMID 16125763]
   directly positively regulates (+) step 4 (TRAF3IP3 molecular adaptor activity) [PMID 20451243]
4. molecular adaptor activity, enabled by TRAF3IP3 [PMID 31390091]
   input: TRAF3 [PMID 31390091]
   occurs in: mitochondrion [PMID 31390091]
   part of: cytoplasmic pattern recognition receptor signaling pathway [PMID 31390091]

Gene products: ITCH, MAVS, TAX1BP1, TRAF3, TRAF3IP3

Model: TAX1BP1-mediated degradation of MAVS by E3 ligase ITCH (Human)